Pathway figure: Autocrine and paracrine effects of transforming growth factor (TGF)B on melanoma cells and tumor microenvironment
Paper: Insights into the Transforming Growth Factor-β Signaling Pathway in Cutaneous Melanoma. Carole Yolande Perrot, et al. Ann Dermatol. 2013 May;25(2):135-144. PMC3662904, F2
Text mining of the figure suggests these Homo sapiens genes: MMP8, MMP7, MMP12, MMP10, MMP23B, MMP25, MMP9, MMP13, MMP28, MMP2, MMP11, MMP27, MMP3, MMP21, MMP19, MMP15, MMP16, MMP14, MMP1, FASLG, MMP17, MMP24, MMP20

Caption: Autocrine and paracrine effects of transforming growth factor (TGF)-β on melanoma cells and tumor microenvironment. Melanoma cells express and secrete high levels of TGF-β that are self-perpetuating, notably through enhanced protease activation of latent TGF-β and recruitment of TGF-β-secreting cells such as stromal fibroblasts. TGF-β, which exerts cytostatic effects on early stage tumor cells, switches to tumor promoter in advanced melanoma where it promotes invasion, mesenchymal transition and dissemination of tumor cells. TGF-β secretion by melanoma cells also affects the tumor microenvironment. TGF-β stimulates stromal fibroblasts and endothelial cells to promote tumor growth, invasion and angiogenesis, and inhibits the proliferation and activation of key immune cells, thus allowing melanoma cells to evade from immunosuppressive actions. ECM: extracellular matrix, EndMT: endothelial to mesenchymal transition, NK: natural killer.
